Interleukin-18 receptor accessory protein (gene IL18RAP, UniProt O95256, HMDBP12409); also called IL-18 receptor accessory protein, IL-18RAcP, Accessory protein-like, CD218 antigen-like family member B, CDw218b, IL-1R accessory protein-like, Interleukin-1 receptor 7, Interleukin-18 receptor accessory protein-like, Interleukin-18 receptor beta, AcPL, IL-1RAcPL, IL-1R-7, IL-1R7, IL-18R-beta, IL-18Rbeta

Organism: Homo sapiens
EC: 3.2.2.6
Specific function: Within the IL18 receptor complex, does not mediate IL18-binding, but involved in IL18-dependent signal transduction, leading to NF-kappa-B and JNK activation (PubMed:9792649, PubMed:14528293, PubMed:25500532). May play a role in IL18-mediated IFNG synthesis from T-helper 1 (Th1) cells (Probable).
Domains: TIR (PF01582), Ig_2 (PF13895), Ig_6 (PF18452)

Pathways:
Cytokine-cytokine receptor interaction (map04060); Inflammatory bowel disease (map05321); Viral protein interaction with cytokine and cytokine receptor (map04061)

Gene Ontology:
Biological process: positive regulation of natural killer cell mediated cytotoxicity; cellular response to hydrogen peroxide; immune response; positive regulation of NF-kappaB transcription factor activity; neutrophil activation; interleukin-18-mediated signaling pathway; cell proliferation; inflammatory response
Cellular component: interleukin-18 receptor complex; plasma membrane
Molecular function: interleukin-18 receptor activity; NAD(P)+ nucleosidase activity; NAD+ nucleotidase, cyclic ADP-ribose generating

References:
PMID 15815621, PMID 15489334, PMID 10653850, PMID 10925275, PMID 11046021, PMID 25500532, PMID 9792649, PMID 17897836, PMID 14528293